Ortholog: delphilin
KEGG ortholog K26413
Symbol: GRID2IP

Functional classification
KEGG Orthology (KO) > Brite Hierarchies > Protein families: signaling and cellular processes > Cytoskeleton proteins
Cytoskeleton proteins > Eukaryotic cytoskeleton proteins > Actin filaments / Microfilaments > Actin-binding proteins > Formins

Genes in model organisms
Homo sapiens (human): GRID2IP
Mus musculus (house mouse): Grid2ip
Rattus norvegicus (rat): Grid2ip
Danio rerio (zebrafish): grid2ipb, grid2ipa

References
Miyagi Y et al. Delphilin: a novel PDZ and formin homology domain-containing protein that synaptically colocalizes and interacts with glutamate receptor delta 2 subunit. J Neurosci 22:803-14 (2002) doi:10.1523/JNEUROSCI.22-03-00803.2002
